Theophylline sodium glycinate (USP)
KEGG drug D06104
Also called: Asbron (TN)

Properties:
- Formula: C7H8N4O2. C2H4NO2. Na
- Exact mass: 277.0787
- Mol weight: 277.21

Efficacy:
- Bronchodilator, Smooth muscle relaxant, Phosphodiesterase inhibitor

Pathways of the targets:
- Calcium signaling pathway (hsa04020)
- cGMP-PKG signaling pathway (hsa04022)
- cAMP signaling pathway (hsa04024)
- Neuroactive ligand-receptor interaction (hsa04080)
- Vascular smooth muscle contraction (hsa04270)

Metabolism:
- Enzyme: CYP1A2

Class:
- Respiratory system agent
- DG01616  Xanthine derivative
- DG01609  Xanthine-type bronchodilator
- Metabolizing enzyme substrate
- DG01892  CYP1A2 substrate

Classification:
- Anatomical Therapeutic Chemical (ATC) classification > R RESPIRATORY SYSTEM > R03 DRUGS FOR OBSTRUCTIVE AIRWAY DISEASES > R03D OTHER SYSTEMIC DRUGS FOR OBSTRUCTIVE AIRWAY DISEASES > R03DA Xanthines > R03DA04 Theophylline
- Drug groups > Respiratory system agent > DG01616  Xanthine derivative > DG01609  Xanthine-type bronchodilator > DG01061  Theophylline
- Drug groups > Metabolizing enzyme substrate > DG01892  CYP1A2 substrate > DG01061  Theophylline
- Target-based classification of drugs > G Protein-coupled receptors > Rhodopsin family > Adenosine > ADORA1
- Target-based classification of drugs > G Protein-coupled receptors > Rhodopsin family > Adenosine > ADORA2B
- Target-based classification of drugs > Enzymes > Hydrolases (EC3) > Phosphodiesterases > PDE
- Drug metabolizing enzymes and transporters [br08309.html] > Drug metabolizing enzymes

Comment:
- Xanthine derivative
- ATC code: R03DA04
- Chemical structure group: DG01061
- Product (DG01061): D00371<JP/US>

Cross-references:
- CAS: 8000-10-0
- PubChem: 47207762
- LigandBox: D06104
- J-GLOBAL: J1.591.929I
